MNXR133373: aldehyde dehydrogenase [NAD(P)+]

Reaction: dodecanal + NADP(+) + H2O = 2 H(+) + dodecanoate + NADPH
Mass and charge balanced.
EC numbers: 1.2.1.5 (aldehyde dehydrogenase [NAD(P)(+)])

The same reaction in each source database:
- Rhea 60724: dodecanal + NADP(+) + H2O = dodecanoate + NADPH + 2 H(+)
- SABIO-RK 7328: H2O + NADP+ + Dodecanal = H+ + NADPH + Dodecanoate
- ModelSEED rxn36541 (aldehyde dehydrogenase [NAD(P)+]; ALDEHYDE-DEHYDROGENASE-NADORNOP+-RXN.c.metaexp.CPD-7880_DODECANOATE_NADP_NADPH; ALDH; aldehyde:NAD(P)+ oxidoreductase): H2O + NADP + Dodecanal = NADPH + 2 H+ + ddca
